NTF4 (Homo sapiens): relations recorded in Comparative Toxicogenomics Database
This database curates links between chemicals and genes. Its gene-to-gene pairs are inferred by rule, often only because both genes are linked to the same chemical, so the cited papers may not show a direct effect.

NTF4 has its expression controlled by NOG [PMID 27188386].
NTF4 is affected by 8-Br-cAMP [PMID 22079614]; benzo[a]pyrene [PMID 27901495]; cisplatin [PMID 27392435]; dorsomorphin [PMID 27188386]; entinostat [PMID 26272509, 27188386]; hydrogen peroxide [PMID 20044591]; hydroquinone O-beta-D-glucopyranoside [PMID 17103032]; methylmercury chloride [PMID 28001369]; propanal [PMID 26079696]; silicon dioxide [PMID 25895662]; sodium arsenite [PMID 34032870]; valproic acid [PMID 29154799].